Ortholog: troponin T, cardiac muscle
KEGG ortholog K12045
Symbol: TNNT2

## Pathways
* Cardiac muscle contraction (map04260)
* Adrenergic signaling in cardiomyocytes (map04261)
* Motor proteins (map04814)
* Cytoskeleton in muscle cells (map04820)
* Hypertrophic cardiomyopathy (map05410)
* Dilated cardiomyopathy (map05414)

## Diseases
* Hypertrophic cardiomyopathy (H00292)
* Dilated cardiomyopathy (H00294)
* Left ventricular noncompaction (H01216)
* Restrictive cardiomyopathy (H01219)

## Functional classification
* KEGG Orthology (KO) > Brite Hierarchies > Protein families: signaling and cellular processes > Cytoskeleton proteins
* Cytoskeleton proteins > Eukaryotic cytoskeleton proteins > Actin filaments / Microfilaments > Actin-binding proteins > Troponins

## Genes in model organisms
* Homo sapiens (human): TNNT2
* Mus musculus (house mouse): Tnnt2
* Rattus norvegicus (rat): Tnnt2
* Danio rerio (zebrafish): tnnt2b, tnnt2c, tnnt2e, tnnt2d, tnnt2a

## Cross-references
* GO: 0030172 0031013

## References
* Vasatova M et al. Current applications of cardiac troponin T for the diagnosis of myocardial damage. Adv Clin Chem 61:33-65 (2013) doi:10.1016/B978-0-12-407680-8.00002-6
